Organism: Homo sapiens
Source: UniProt keyword, keyword

Members (15):
ASB10, COL18A1, CYP1B1, EFEMP1, GPATCH3, LOXL1, LTBP2, MYOC, NTF4, OPTN, RPGRIP1, TBK1, TEK, TMCO1, WDR36

Category: Glaucoma